Complex: GNB1-GNG2-MCF2 complex
Species: Homo sapiens
Database: CORUM
Functions: heterotrimeric G-protein complex
Cell line: HEK293 cells
Purification: coimmunoprecipitation; far western blotting
Reference: PMID 10518015

Subunits (3):
- MCF2 (MCF.2 cell line derived transforming sequence): Proto-oncogene DBL
- GNG2 (G protein subunit gamma 2): Guanine nucleotide-binding protein G(I)/G(S)/G(O) subunit gamma-2
- GNB1 (G protein subunit beta 1): Guanine nucleotide-binding protein G(I)/G(S)/G(T) subunit beta-1
